An enzyme

Reaction:
  2 S-adenosyl-L-methionine + uroporphyrinogen III = 2 S-adenosyl-L-homocysteine + precorrin-2 (overall reaction)
  (1a) S-adenosyl-L-methionine + uroporphyrinogen III = S-adenosyl-L-homocysteine + precorrin-1
  (1b) S-adenosyl-L-methionine + precorrin-1 = S-adenosyl-L-homocysteine + precorrin-2

Reactions in KEGG:
  2 S-Adenosyl-L-methionine + Uroporphyrin III <=> 2 S-Adenosyl-L-homocysteine + Sirohydrochlorin (R03950)
  2 S-Adenosyl-L-methionine + Uroporphyrinogen III <=> 2 S-Adenosyl-L-homocysteine + Precorrin 2 (R03194)
  S-Adenosyl-L-methionine + Uroporphyrinogen III <=> S-Adenosyl-L-homocysteine + Precorrin 1 (R07237)
  S-Adenosyl-L-methionine + Precorrin 1 <=> S-Adenosyl-L-homocysteine + Precorrin 2 (R07238)

Substrates:
  S-adenosyl-L-methionine; uroporphyrinogen III; precorrin 1

Products:
  S-adenosyl-L-homocysteine; precorrin 2; precorrin 1

Pathways:
  Porphyrin metabolism (map00860)
  Metabolic pathways (map01100)
  Biosynthesis of secondary metabolites (map01110)
  Microbial metabolism in diverse environments (map01120)

The enzyme described above: uroporphyrinogen-III C-methyltransferase
EC 2.1.1.107
Class: Transferases > Transferring one-carbon groups > Methyltransferases
Systematic name: S-adenosyl-L-methionine:uroporphyrinogen-III C-methyltransferase
Also called: uroporphyrinogen methyltransferase; uroporphyrinogen-III methyltransferase; adenosylmethionine-uroporphyrinogen III methyltransferase; S-adenosyl-L-methionine-dependent uroporphyrinogen III methylase; uroporphyrinogen-III methylase; SirA; CysG; CobA [ambiguous - see EC 2.5.1.17] SUMT; uroporphyrin-III C-methyltransferase (incorrect); S-adenosyl-L-methionine:uroporphyrin-III C-methyltransferase (incorrect)

Comment:
  This enzyme catalyses two sequential methylation reactions, the first forming precorrin-1 and the second leading to the formation of precorrin-2. It is the first of three steps leading to the formation of siroheme from uroporphyrinogen III. The second step involves an NAD+-dependent dehydrogenation to form sirohydrochlorin from precorrin-2 (EC 1.3.1.76, precorrin-2 dehydrogenase) and the third step involves the chelation of Fe2+ to sirohydrochlorin to form siroheme (EC 4.99.1.4, sirohydrochlorin ferrochelatase). In Saccharomyces cerevisiae, the last two steps are carried out by a single bifunctional enzyme, Met8p. In some bacteria, steps 1-3 are catalysed by a single multifunctional protein called CysG, whereas in Bacillus megaterium, three separate enzymes carry out each of the steps, with SirA being responsible for the above reaction. Also involved in the biosynthesis of cobalamin.

Orthologs:
  uroporphyrinogen III methyltransferase / synthase (hemDX, K13543)
  uroporphyrin-III C-methyltransferase (MET1, K00589): budding yeast MET1
  uroporphyrinogen III methyltransferase / synthase (cobA-hemD, K13542)
  uroporphyrin-III C-methyltransferase (hemX, K02496): E. coli hemX
  uroporphyrin-III C-methyltransferase (cobA, K02303): Arabidopsis UPM1
  uroporphyrin-III C-methyltransferase / precorrin-2 dehydrogenase / sirohydrochlorin ferrochelatase (cysG, K02302): E. coli cysG

History:
  EC 2.1.1.107 created 1992, modified 2004

References:
  Warren MJ et al. Uroporphyrinogen-III methylase catalyzes the enzymatic-synthesis of sirohydrochlorin-II and sirohydrochlorin-IV by a clockwise mechanism. J Am Chem Soc 112:5343-5345 (1990)
  Warren MJ et al. The Escherichia coli cysG gene encodes S-adenosylmethionine-dependent uroporphyrinogen III methylase. Biochem J 265:725-9 (1990) PMID:2407234
  Schubert HL et al. The structure of Saccharomyces cerevisiae Met8p, a bifunctional dehydrogenase and ferrochelatase. EMBO J 21:2068-75 (2002) PMID:11980703
